Participants:
- 1,2-dioctanoyl-3-O-[alpha-D-galactosyl-(1->6)-beta-D-galactosyl]-sn-glycerol [3-[α-D-galactosyl-(1→6)-β-D-galactosyl]-1,2-dioctoanoyl-sn-glycerol]: CHEBI:90457; formula C31H56O15, charge 0; SMILES CCCCCCCC(=O)OC[C@H](CO[C@@H]1O[C@H](CO[C@H]2O[C@H](CO)[C@H](O)[C@H](O)[C@H]2O)[C@H](O)[C@H](O)[C@H]1O)OC(=O)CCCCCCC
- H2O [water]: CHEBI:15377; formula H2O, charge 0; SMILES O
- octanoyl-3-O-[alpha-D-galactosyl-(1->6)-beta-D-galactosyl]-sn-glycerol [3-[α-D-galactosyl-(1→6)-β-D-galactosyl]-monooctanoyl-sn-glycerol]: CHEBI:90768; formula C23H42O14, charge 0; SMILES [1*]OC[C@H](CO[C@@H]1O[C@H](CO[C@H]2O[C@H](CO)[C@H](O)[C@H](O)[C@H]2O)[C@H](O)[C@H](O)[C@H]1O)O[2*]
- octanoate: CHEBI:25646; formula C8H15O2, charge -1; SMILES CCCCCCCC(=O)[O-]
- H(+) [hydron]: CHEBI:15378; formula H, charge 1; SMILES [H+]
Reaction SMILES (left to right): CCCCCCCC(=O)OC[C@H](CO[C@@H]1O[C@H](CO[C@H]2O[C@H](CO)[C@H](O)[C@H](O)[C@H]2O)[C@H](O)[C@H](O)[C@H]1O)OC(=O)CCCCCCC.[H]O[H]>>[1*]OC[C@H](CO[C@@H]1O[C@H](CO[C@H]2O[C@H](CO)[C@H](O)[C@H](O)[C@H]2O)[C@H](O)[C@H](O)[C@H]1O)O[2*].CCCCCCCC(=O)[O-].[H+]
Status: approved, chemically balanced.

Enzymes curated in Swiss-Prot (7 proteins, 7 organisms):
- Cavia porcellus (Guinea pig): PNLIPRP2, Pancreatic lipase-related protein 2 (P81139; physiological direction left-to-right; experimental; PMID:20083229)
- Homo sapiens (Human): PNLIPRP2, Pancreatic lipase-related protein 2 (P54317; physiological direction left-to-right; experimental; PMID:20083229)
- Bos taurus (Bovine): PNLIPRP2, Pancreatic lipase-related protein 2 (A5PK46; physiological direction left-to-right; by similarity)
- Mus musculus (Mouse): Pnliprp2, Pancreatic lipase-related protein 2 (P17892; physiological direction left-to-right; by similarity)
- Myocastor coypus (Coypu) (Mus coypus): PNLIPRP2, Pancreatic lipase-related protein 2 (Q64424; physiological direction left-to-right; by similarity)
- Rattus norvegicus (Rat): Pnliprp2, Pancreatic lipase-related protein 2 (P54318; physiological direction left-to-right; by similarity)
- Sus scrofa (Pig): PNLIPRP2, Pancreatic lipase-related protein 2 (D7EZN2; physiological direction left-to-right; by similarity)

Literature: PMID:20083229

These participants make up RHEA:48692: 1,2-dioctanoyl-3-O-[alpha-D-galactosyl-(1->6)-beta-D-galactosyl]-sn-glycerol + H2O = octanoyl-3-O-[alpha-D-galactosyl-(1->6)-beta-D-galactosyl]-sn-glycerol + octanoate + H(+)
Specific form of: a 1,2-diacyl-3-O-[alpha-D-galactosyl-(1->6)-beta-D-galactosyl]-sn-glycerol + H2O = acyl-3-O-[alpha-D-galactosyl-(1->6)-beta-D-galactosyl]-sn-glycerol + a fatty acid + H(+) (RHEA:48372)
